Heterotrimeric G protein complex (GNAS-L, GNB5, GNG7)
Homo sapiens, CORUM

GNAS is alternatively spliced, the variant in this complex is GNAS-L.

Synonyms: GNAS-L-GNB5-GNG7 complex; G protein alpha-beta-gamma trimer; G-protein alpha(s)-L-beta5-gamma7 complex
Functions: heterotrimeric G-protein complex; signal transduction; regulation of G protein-coupled receptor signaling pathway
Cell line: Sf9 cells
Purification: coimmunoprecipitation
Reference: PMID 25733868

Subunits (3):
- GNAS (GNAS complex locus): Guanine nucleotide-binding protein G(s) subunit alpha isoforms short
- GNG7 (G protein subunit gamma 7): Guanine nucleotide-binding protein G(I)/G(S)/G(O) subunit gamma-7
- GNB5 (G protein subunit beta 5): Guanine nucleotide-binding protein subunit beta-5
